L-valine biosynthesis in Shewanella pealeana (strain ATCC 700345 / ANG-SQ1)

Class: Amino-acid biosynthesis

Sub-pathway: L-valine from pyruvate
Step 3 of 4: Dihydroxy-acid dehydratase, gene ilvD (Spea_0348), UniProt A8GZD9, EC 4.2.1.9
  (2R)-2,3-dihydroxy-3-methylbutanoate => 3-methyl-2-oxobutanoate + H2O [RHEA:24809]
  (2R,3R)-2,3-dihydroxy-3-methylpentanoate => (S)-3-methyl-2-oxopentanoate + H2O [RHEA:27694]
  Cofactors: [2Fe-2S] cluster, Mg(2+)
  Function: Functions in the biosynthesis of branched-chain amino acids. Catalyzes the dehydration of (2R,3R)-2,3-dihydroxy-3-methylpentanoate (2,3-dihydroxy-3-methylvalerate) into 2-oxo-3-methylpentanoate (2-oxo-3-methylvalerate) and of (2R)-2,3-dihydroxy-3-methylbutanoate (2,3-dihydroxyisovalerate) into 2-oxo-3-methylbutanoate (2-oxoisovalerate), the penultimate precursor to L-isoleucine and L-valine, respectively.
  Evidence for the pathway: by sequence model
